# carboxy-terminal domain protein kinase complex
Organism: Saccharomyces cerevisiae S288C
Source: CYC2008 curated catalogue

Subunits:
- CTK1
- CTK2
- CTK3

Method: Co-purification
References: PMID 7565723